Equation: all-trans-zeaxanthin + 2 O2 = crocetin dialdehyde + 2 3beta-hydroxy-beta-cyclocitral
Participants:
- all-trans-zeaxanthin [zeaxanthin]: CHEBI:27547; formula C40H56O2, charge 0; SMILES CC1=C(/C=C/C(C)=C/C=C/C(C)=C/C=C/C=C(C)/C=C/C=C(C)/C=C/C2=C(C)C[C@@H](O)CC2(C)C)C(C)(C)C[C@H](O)C1
- 2 x O2 [dioxygen]: CHEBI:15379; formula O2, charge 0; SMILES O=O
- crocetin dialdehyde: CHEBI:53166; formula C20H24O2, charge 0; SMILES C/C(C=O)=C\C=C\C(C)=C\C=C\C=C(C)\C=C\C=C(/C)C=O
- 2 x 3beta-hydroxy-beta-cyclocitral [hydroxy-β-cyclocitral]: CHEBI:53167; formula C10H16O2, charge 0; SMILES CC1=C(C=O)C(C)(C)C[C@H](O)C1
Reaction SMILES (left to right): CC1=C(/C=C/C(C)=C/C=C/C(C)=C/C=C/C=C(C)/C=C/C=C(C)/C=C/C2=C(C)C[C@@H](O)CC2(C)C)C(C)(C)C[C@H](O)C1.O=O.O=O>>[H]C(=O)/C(C)=C/C=C/C(C)=C/C=C/C=C(C)/C=C/C=C(\C)C([H])=O.CC1=C(C=O)C(C)(C)C[C@H](O)C1.CC1=C(C=O)C(C)(C)C[C@H](O)C1
Status: approved, chemically balanced.

Enzymes curated in Swiss-Prot (1 proteins, 1 organisms):
- Crocus sativus (Saffron crocus): ZCD (Q84K96; experimental; PMID:12509521)

Literature: PMID:12509521, PMID:25097262

Enzyme classification: EC 1.13.11.84, crocetin dialdehyde synthase
Cross-references: MetaCyc RXN-8469; KEGG R09603
Comment: Multi-step reaction: RHEA:43592 and RHEA:43596.
Rhea entry RHEA:26397.
